1L-6-hydroxymethyl-chiro-inositol 2(R)-2-O-methyl-3-O-octadecylcarbonate
Mus musculus, Comparative Toxicogenomics Database, MeSH C477931

Effects on cell and tissue processes:
- 1L-6-hydroxymethyl-chiro-inositol 2(R)-2-O-methyl-3-O-octadecylcarbonate inhibits the reaction [Isoproterenol results in decreased apoptotic process], in Eosinophils (PMID 15618457)
